MNXR161038: Phospholipase A2(C16:0,C20:4)

Reaction: hexadecanoate + Lysophosphatidyl choline(plasmodium,C20:4) = Phosphatidyl choline(plasmodium,C16:0,C20:4) + H2O
Not balanced or not checked.
Compounds:
- hexadecanoate (MNXM108; chebi:7896), C16H31O2, charge -1, SMILES CCCCCCCCCCCCCCCC(=O)[O-]
- Lysophosphatidyl choline(plasmodium,C20:4) (MNXM1093305; biggM:lpchol_pf_20_4)
- Phosphatidyl choline(plasmodium,C16:0,C20:4) (MNXM1093829; biggM:pchol_pf_16_0_20_4)
- H2O (WATER; mnx:WATER), H2O, charge 0, SMILES [H]O[H]

The same reaction in each source database:
- BiGG PLA2_2_16_0_20_4_artficial (Phospholipase A2(C16:0,C20:4)): H+ + Hexadecanoate (n-C16:0) + Lysophosphatidyl choline(plasmodium,C20:4) = H2O H2O + Phosphatidyl choline(plasmodium,C16:0,C20:4)
